Reaction: UDP-D-glucose + Genistein <-> UDP + Genistein 7-O-beta-D-glucoside (SABIO-RK)
Pathways: Isoflavonoid biosynthesis
KEGG Reaction: R02932

Medicago truncatula: Hexosyltransferases (EC 2.4.1), UGT78G1 (A6XNC6). Source: A functional genomics approach to (iso)flavonoid glycosylation in the model legume Medicago truncatula (PMID 17437063).
  UDP-D-glucose + Genistein => UDP + Genistein 7-O-beta-D-glucoside